OR5M8 (olfactory receptor, family 5, subfamily M, member 8)
Signalling relations curated in SPIKE. Organism: Homo sapiens.

Member of: Olfactory receptors-F5 (family)